N-acetylmuramate degradation in Escherichia coli O139:H28 (strain E24377A / ETEC)

Class: Amino-sugar metabolism

Member: N-acetylmuramic acid 6-phosphate etherase, gene murQ (EcE24377A_2714), UniProt A7ZPM8, EC 4.2.1.126
  N-acetyl-D-muramate 6-phosphate + H2O = N-acetyl-D-glucosamine 6-phosphate + (R)-lactate [RHEA:26410]
  Evidence for the pathway: by sequence model
Regulator: HTH-type transcriptional regulator MurR, gene murR (EcE24377A_2713), UniProt A7ZPM7
  Function: Represses the expression of the murPQ operon involved in the uptake and degradation of N-acetylmuramic acid (MurNAc). Binds to two adjacent inverted repeats within the operator region. MurNAc 6-phosphate, the substrate of MurQ, is the specific inducer that weakens binding of MurR to the operator.
